MAP2K5 (mitogen-activated protein kinase kinase 5)
Signalling relations curated in SPIKE. Organism: Homo sapiens.

- Member of: MKKs  (family)
- Upstream: MAP3K2 activates (+) MAP2K5 by phosphorylation [Sun 2001, PMID 11073940]
- Upstream: MAP3K3 activates (+) MAP2K5 by phosphorylation [Sun 2001, PMID 11073940] [Chao 1999, PMID 10593883]
- Upstream: STAT3 activates (+) MAP2K5 by transcription regulation [Song 2004, PMID 15378007]
- Downstream: MAP2K5 activates (+) MAPK7 by phosphorylation [Mody 2003, PMID 12628002]
- Interacts with: PRKCI (IP) [PMID 11158308, 16189514]; PRKCZ (IP) [PMID 11158308, 16189514]; MAPK7 (IP) [PMID 7759517, 16189514]; YWHAZ (Y2H) [PMID 20936779]; GSK3B (Y2H) [PMID 17145710]; GRB2 [PMID 17474147]; MAP3K3 (IP) [PMID 14743216, 16189514]; CDC42BPB (Y2H) [PMID 20936779]